MNXR152680: (3R)-3-Hydroxyoctanoyl-[acyl-carrier-protein]:NADP+ oxidoreductase

Reaction: NADP(+) (MNXM5) + (3R)-3-Hydroxyoctanoyl-[acyl-carrier protein] (MNXM725897) = 3-oxooctanoyl-acp (MNXM728611) + NADPH (MNXM738702)
Not balanced or not checked.
Compounds:
- NADP(+) (MNXM5; chebi:58349), C21H25N7O17P3, charge -3, SMILES NC(=O)C1=CC=C[N+]([C@@H]2O[C@H](COP(=O)([O-])OP(=O)([O-])OC[C@H]3O[C@@H](N4C=NC5=C4N=CN=C5N)[C@H](OP(=O)([O-])[O-])[C@@H]3O)[C@@H](O)[C@H]2O)=C1
- (3R)-3-Hydroxyoctanoyl-[acyl-carrier protein] (MNXM725897; keggC:C04620), C8H15O2S*, charge 0, SMILES [*]SC(=O)C[C@H](O)CCCCC
- 3-oxooctanoyl-acp (MNXM728611; seedM:cpd11490)
- NADPH (MNXM738702; chebi:57783), C21H26N7O17P3, charge -4, SMILES NC(=O)C1=CN([C@@H]2O[C@H](COP(=O)([O-])OP(=O)([O-])OC[C@H]3O[C@@H](N4C=NC5=C4N=CN=C5N)[C@H](OP(=O)([O-])[O-])[C@@H]3O)[C@@H](O)[C@H]2O)C=CC1
EC numbers: 1.1.1.100 (3-oxoacyl-[acyl-carrier-protein] reductase); 2.3.1.85 (fatty-acid synthase system); 2.3.1.86 (fatty-acyl-CoA synthase system)

The same reaction in each source database:
- ModelSEED rxn05341 ((3R)-3-Hydroxyoctanoyl-[acyl-carrier-protein]:NADP+ oxidoreductase; 3-oxoacyl-[acyl-carrier protein] reductase, 3-ketoacyl-acyl carrier protein reductase; 3-oxoacyl-[acyl-carrier-protein] reductase (n-C8:0); 3oxoacyl-acp reductase (c8:0); R04536): NADP + (R)-3-Hydroxyoctanoyl-[acyl-carrier protein] = NADPH + H+ + 3-oxooctanoyl-acp
- ModelSEED rxn31256 (3-oxoacyl-[acyl-carrier protein] reductase, chloroplast / 3-ketoacyl-acyl carrier protein reductase; (3R)-3-Hydroxyoctanoyl-[acyl-carrier-protein]:NADP+ oxidoreductase; 3-oxoacyl-[acyl-carrier protein] reductase, 3-ketoacyl-acyl carrier protein reductase; 3-oxoacyl-[acyl-carrier-protein] reductase (n-C8:0); 3oxoacyl-acp reductase (c8:0); R_R04536_p): NADP + (R)-3-Hydroxyoctanoyl-[acyl-carrier protein] = NADPH + H+ + 3-oxooctanoyl-acp
